Pathway figure: Proposed molecular mechanism by which H2S Inhibits inflammation in KD
Paper: Unveiling the anti-inflammatory mechanism of exogenous hydrogen sulfide in Kawasaki disease based on network pharmacology and experimental validation. Ling Yu, et al. Sci Rep. 2025;15(NA). PMC11876624, F8
Candidate Homo sapiens genes, from OCR of the figure and alias matching: TLR4, MYD88, NFKB1, IL6, TNF, IL18, IL1A, IL1B

Caption: Proposed molecular mechanism by which H2S Inhibits inflammation in KD. In KD pathogenesis, multiple factors activate the TLR4/MyD88/NF-κB pathway, leading to systemic vascular inflammation and exacerbating coronary damage. H2S suppresses the activation of the TLR4/MyD88/NF-κB pathway, reducing pro-inflammatory cytokine release, thereby mitigating inflammation and attenuating coronary lesions (created with BioRender.com)
